CHIR-124
Homo sapiens, Comparative Toxicogenomics Database, MeSH C518919

CHIR-124 results in decreased activity of protein:
- CHEK1 (PMID 23897988)

Interactions in context:
- CHIR-124 inhibits the reaction [Methylnitronitrosoguanidine results in increased expression of E2F3 protein] (PMID 26921499)
- CHIR-124 inhibits the reaction [Methylnitronitrosoguanidine results in increased expression of RRM2 protein] (PMID 26921499)
